IKBKE: pathway-derived functional interactions
Reactome functional interaction network. Organism: Homo sapiens.

- IKBKE acts on [activation] STAT1.
- IKBKE acts on [catalysis, inhibition, shared input] TBK1.
- IKBKE is acted on by [catalysis] TOPORS.
- IKBKE is acted on by [expression control] SPI1.
- IKBKE is functionally linked, without direction, to [same complex, same reaction, shared input] RIPK1, TNF, TNFRSF1A, TRADD, TRAF2.
- IKBKE is functionally linked, without direction, to [same complex, shared input] BIRC2, BIRC3, CD14, CYLD, IFIH1, IRF3, IRF7, LY96, MAVS, RBCK1, RIGI, RNF135, RNF31, SHARPIN, SPATA2, TANK, TAX1BP1, TICAM1, TICAM2, TLR3, TLR4, TNFAIP3, TRAF3, TRAF6, TRIM25, TRIM4.
- IKBKE is functionally linked, without direction, to [same complex] SIKE1.
- IKBKE is functionally linked, without direction, to [same reaction] MIB2.
- IKBKE is functionally linked, without direction, to [shared input] RPS27A, SUMO1, UBA52, UBB, UBC, UBE2I.
- IKBKE is inhibited by (-) [inhibition] PTPN11.